Dctn1 (MGI:MGI:107745)
GO-CAM causal activity model. Organism: Mus musculus.

Annotated activities:
- Dctn1 acts causally upstream of or within melanosome transport [mutant phenotype: PMID 22275436]
- Dctn1 has protein binding; input Htt [physical interaction: PMID 15242649]
- Dctn1 has protein binding; input Hap1 [physical interaction: PMID 15242649]
- Dctn1 has protein binding; input Ndel1 [physical interaction: PMID 18331715]
- Dctn1 has protein binding; input Pafah1b1 [physical interaction: PMID 22073305]
Other statements:
- Dctn1 (located in cell leading edge) [direct assay: PMID 18331715]
- Dctn1 (located in ciliary basal body (part of fibroblast)) [direct assay: PMID 17600711]
- Dctn1 (part of protein-containing complex) [direct assay: PMID 23523350]